Post-transcriptional regulation of 2-acetyl-1-pyrroline (2-AP) biosynthesis pathway, silicon, and heavy metal transporters in response to Zn in fragrant rice
Post-transcriptional regulation of 2-acetyl-1-pyrroline (2-AP) biosynthesis pathway, silicon, and heavy metal transporters in response to Zn in fragrant rice. Muhammad Imran, et al. Front Plant Sci. 2022;13:948884. PMC9428631, F4

Schematic representation and gene expression summary of 2-AP biosynthesis pathways related genes in Meixiangzhan-2 (M) and Xiangyaxiangzhan (X) cultivars in response to different levels of Zn treatment. Blue, white, and red indicate low, no and high gene expression, respectively.
